A critical role for p38MAPK signalling pathway during reprogramming of human fibroblasts to iPSCs
A critical role for p38MAPK signalling pathway during reprogramming of human fibroblasts to iPSCs. Irina Neganova, et al. Sci Rep. 2017;7:41693. PMC5290526, F7

. Schematic summary showing the impacts of p38MAPK signalling on iPSC generation.

Candidate Homo sapiens genes, from OCR of the figure and alias matching: CDH2, CDH1, PSC
